MNXR198219: UDP-glucose:D-fructose 2-alpha-D-glucosyltransferase

Reaction: UDP + sucrose + H(+) = D-fructose + UDP-alpha-D-glucose
Mass and charge balanced.
Compounds:
- UDP (MNXM1102128; chebi:58223), C9H11N2O12P2, charge -3, SMILES O=C1C=CN([C@@H]2O[C@H](COP(=O)([O-])OP(=O)([O-])[O-])[C@@H](O)[C@H]2O)C(=O)N1
- sucrose (MNXM1104180; chebi:17992), C12H22O11, charge 0, SMILES OC[C@H]1O[C@@](CO)(O[C@H]2O[C@H](CO)[C@@H](O)[C@H](O)[C@H]2O)[C@@H](O)[C@@H]1O
- H(+) (MNXM1; mnx:PROTON), H, charge 1, SMILES [H+]
- D-fructose (MNXM1363862; chebi:37721), C6H12O6, charge 0, SMILES OC[C@H]1OC(O)(CO)[C@@H](O)[C@@H]1O
- UDP-alpha-D-glucose (MNXM1364019; chebi:58885), C15H22N2O17P2, charge -2, SMILES O=C1C=CN([C@@H]2O[C@H](COP(=O)([O-])OP(=O)([O-])O[C@H]3O[C@H](CO)[C@@H](O)[C@H](O)[C@H]3O)[C@@H](O)[C@H]2O)C(=O)N1
EC numbers: 2.4.1.13 (sucrose synthase)

The same reaction in each source database:
- KEGG R00806 (UDP-glucose:D-fructose 2-alpha-D-glucosyltransferase): UDP-glucose + D-Fructose <=> UDP + Sucrose
- Rhea 55092: D-fructose + UDP-alpha-D-glucose = sucrose + UDP + H(+)
- ModelSEED rxn00579 (UDP-glucose:D-fructose 2-alpha-D-glucosyltransferase; R00806; Sucrose synthase; UDPglucose:D-fructose 2-alpha-D-glucosyltransferase): UDP-glucose + D-Fructose = UDP + Sucrose
- ModelSEED rxn31084 (SUCROSE-SYNTHASE-RXN; reac_1330): UDP-glucose + C10906 = UDP + Sucrose
- ModelSEED rxn33446 (Sucrose synthase; UDP-glucose:D-fructose 2-alpha-D-glucosyltransferase; UDPglucose:D-fructose 2-alpha-D-glucosyltransferase; rxn1553_v): UDP-glucose + D-Fructose = UDP + Sucrose
